One subsystem of iEC1364_W, a genome-scale metabolic model of Escherichia coli W: 38 reactions and 29 genes.
The model file names no subsystems; reactions are grouped by the subsystem or pathway that their identifiers have in BiGG, VMH, KEGG or MetaCyc, so a group may be only a fragment of its pathway.

1. D-alanine-D-alanine dipeptidase, EC 3.4.13.22
   D-Alanyl-D-alanine + H2O -> 2 D-Alanine  (cytosol)
   Genes: ddpX

2. Murein D,D-endopeptidase (murein3px4p) (periplasm)
   H2O + Two disacharide linked murein units, tripeptide crosslinked tetrapeptide (A2pm->D-ala) (middle of chain) -> Two linked disacharide tetrapeptide and tripeptide murein units (uncrosslinked, middle of chain)  (periplasm)
   Genes: dacB or mepA or pbpG

3. Murein lytic transglycosylase (murein4p3p) (periplasm)
   Two linked disacharide tetrapeptide and tripeptide murein units (uncrosslinked, middle of chain) -> N-Acetyl-D-glucosamine(anhydrous)N-Acetylmuramyl-tripeptide + N-Acetyl-D-glucosamine(anhydrous)N-Acetylmuramyl-tetrapeptide  (periplasm)
   Genes: emtA or mltF or mltC or slt or mltA or mltB

4. N-Acetyl-D-glucosamine(anhydrous)N-Acetylmuramyl-tripeptide amidase (periplasm)
   N-Acetyl-D-glucosamine(anhydrous)N-Acetylmuramyl-tripeptide + H2O -> L-alanine-D-glutamate-meso-2,6-diaminoheptanedioate + N-Acetyl-D-glucosamine(anhydrous)N-Acetylmuramic acid  (periplasm)
   Genes: amiA or amiC or amiB

5. Tripeptide (LalaDgluMdap) transport via ABC system (periplasm)
   L-alanine-D-glutamate-meso-2,6-diaminoheptanedioate [periplasm] + ATP [cytosol] + H2O [cytosol] -> L-alanine-D-glutamate-meso-2,6-diaminoheptanedioate [cytosol] + ADP [cytosol] + H+ [cytosol] + Phosphate [cytosol]
   Genes: mppA and oppB and oppC and oppD and oppF

6. L-alanyl-gamma-D-glutamyl-meso-diaminopimelate hydrolase
   L-alanine-D-glutamate-meso-2,6-diaminoheptanedioate + H2O -> Meso-2,6-Diaminoheptanedioate + L-alanine-D-glutamate  (cytosol)
   Genes: mpaA

7. L-alanyl-gamma-glutamate epimerase, EC 5.1.1.20
   L-alanine-D-glutamate <-> L-alanine-L-glutamate  (cytosol)
   Genes: ycjG

8. L-alanyl-gamma-L-glutamate peptidase, EC 3.4.13.18
   L-alanine-L-glutamate + H2O -> L-Alanine + L-Glutamate  (cytosol)
   Genes: pepD

9. UDP-N-acetylmuramate:L-alanyl-gamma-D-glutamyl-meso-diaminopimelate ligase
   L-alanine-D-glutamate-meso-2,6-diaminoheptanedioate + ATP + UDP-N-acetylmuramate -> ADP + H+ + Phosphate + UDP-N-acetylmuramoyl-L-alanyl-D-gamma-glutamyl-meso-2,6-diaminopimelate  (cytosol)
   Genes: mpl

10. GlcNAc-anhMurNAc transport in via proton symport (periplasm)
   N-Acetyl-D-glucosamine(anhydrous)N-Acetylmuramic acid [periplasm] + H+ [periplasm] -> N-Acetyl-D-glucosamine(anhydrous)N-Acetylmuramic acid [cytosol] + H+ [cytosol]
   Genes: ampG

11. N-Acetyl-D-glucosamine(anhydrous)N-Acetylmuramyl beta -1,4-N-acetylglucosaminidase
   N-Acetyl-D-glucosamine(anhydrous)N-Acetylmuramic acid + H2O -> N-Acetyl-D-glucosamine + 1,6-anhydrous-N-Acetylmuramate  (cytosol)
   Genes: nagZ

12. N-acetylglucosamine kinase, EC 2.7.1.59
   N-Acetyl-D-glucosamine + ATP -> N-Acetyl-D-glucosamine 6-phosphate + ADP + H+  (cytosol)
   Genes: nagK

13. 1,6-anhydrous-N-Acetylmuramate kinase
   1,6-anhydrous-N-Acetylmuramate + ATP + H2O -> N-acetylmuramate 6-phosphate + ADP + H+  (cytosol)
   Genes: anmK

14. GlcNAc-anhMurNAc tripeptide transport in via proton symport (periplasm)
   N-Acetyl-D-glucosamine(anhydrous)N-Acetylmuramyl-tripeptide [periplasm] + H+ [periplasm] -> N-Acetyl-D-glucosamine(anhydrous)N-Acetylmuramyl-tripeptide [cytosol] + H+ [cytosol]
   Genes: ampG

15. N-Acetyl-D-glucosamine(anhydrous)N-Acetylmuramyl-tripeptide amidase
   N-Acetyl-D-glucosamine(anhydrous)N-Acetylmuramyl-tripeptide + H2O -> L-alanine-D-glutamate-meso-2,6-diaminoheptanedioate + N-Acetyl-D-glucosamine(anhydrous)N-Acetylmuramic acid  (cytosol)
   Genes: ampD

16. N-Acetyl-D-glucosamine(anhydrous)N-Acetylmuramyl-tripeptide beta -1,4-N-acetylglucosaminidase
   N-Acetyl-D-glucosamine(anhydrous)N-Acetylmuramyl-tripeptide + H2O -> N-Acetyl-D-glucosamine + 1,6-anhydrous-N-Acetylmuramyl-tripeptide  (cytosol)
   Genes: nagZ

17. Anhydrous-N-Acetylmuramyl-tripeptide amidase
   1,6-anhydrous-N-Acetylmuramyl-tripeptide + H2O -> L-alanine-D-glutamate-meso-2,6-diaminoheptanedioate + 1,6-anhydrous-N-Acetylmuramate  (cytosol)
   Genes: ampD

18. N-Acetyl-D-glucosamine(anhydrous)N-Acetylmuramyl-tetrapeptide amidase (periplasm)
   N-Acetyl-D-glucosamine(anhydrous)N-Acetylmuramyl-tetrapeptide + H2O -> L-alanine-D-glutamate-meso-2,6-diaminoheptanedioate-D-alanine + N-Acetyl-D-glucosamine(anhydrous)N-Acetylmuramic acid  (periplasm)
   Genes: amiA or amiC or amiB

19. Tetrapeptide L,D-carboxypeptidase (periplasm)
   L-alanine-D-glutamate-meso-2,6-diaminoheptanedioate-D-alanine + H2O -> L-alanine-D-glutamate-meso-2,6-diaminoheptanedioate + D-Alanine  (periplasm)

20. Tetrapeptide (LalaDgluMdapDala) transport via ABC system (periplasm)
   L-alanine-D-glutamate-meso-2,6-diaminoheptanedioate-D-alanine [periplasm] + ATP [cytosol] + H2O [cytosol] -> L-alanine-D-glutamate-meso-2,6-diaminoheptanedioate-D-alanine [cytosol] + ADP [cytosol] + H+ [cytosol] + Phosphate [cytosol]
   Genes: oppA and oppB and oppC and oppD and oppF

21. Tetrapeptide L,D-carboxypeptidase
   L-alanine-D-glutamate-meso-2,6-diaminoheptanedioate-D-alanine + H2O -> L-alanine-D-glutamate-meso-2,6-diaminoheptanedioate + D-Alanine  (cytosol)
   Genes: ldcA

22. UDP-N-acetylmuramate:L-alanyl-gamma-D-glutamyl-meso-diaminopimelate-D-alanine ligase
   L-alanine-D-glutamate-meso-2,6-diaminoheptanedioate-D-alanine + ATP + UDP-N-acetylmuramate -> ADP + H+ + Phosphate + UDP-N-acetylmuramoyl-L-alanyl-D-gamma-glutamyl-meso-2,6-diaminopimelate-D-alanine  (cytosol)
   Genes: mpl

23. UDP-N-acetylmuramoyl-L-alanyl-D-gamma-glutamyl-meso-2,6-diaminopimelate-D-alanine L,D-carboxypeptidase
   H2O + UDP-N-acetylmuramoyl-L-alanyl-D-gamma-glutamyl-meso-2,6-diaminopimelate-D-alanine -> D-Alanine + UDP-N-acetylmuramoyl-L-alanyl-D-gamma-glutamyl-meso-2,6-diaminopimelate  (cytosol)
   Genes: ldcA

24. N-Acetyl-D-glucosamine(anhydrous)N-Acetylmuramyl-tetrapeptide L,D-carboxypeptidase (periplasmic)
   N-Acetyl-D-glucosamine(anhydrous)N-Acetylmuramyl-tetrapeptide + H2O -> D-Alanine + N-Acetyl-D-glucosamine(anhydrous)N-Acetylmuramyl-tripeptide  (periplasm)

25. GlcNAc-anhMurNAc tetrapeptide transport in via proton symport (periplasm)
   N-Acetyl-D-glucosamine(anhydrous)N-Acetylmuramyl-tetrapeptide [periplasm] + H+ [periplasm] -> N-Acetyl-D-glucosamine(anhydrous)N-Acetylmuramyl-tetrapeptide [cytosol] + H+ [cytosol]
   Genes: ampG

26. N-Acetyl-D-glucosamine(anhydrous)N-Acetylmuramyl-tetrapeptide amidase
   N-Acetyl-D-glucosamine(anhydrous)N-Acetylmuramyl-tetrapeptide + H2O -> L-alanine-D-glutamate-meso-2,6-diaminoheptanedioate-D-alanine + N-Acetyl-D-glucosamine(anhydrous)N-Acetylmuramic acid  (cytosol)
   Genes: ampD

27. N-Acetyl-D-glucosamine(anhydrous)N-Acetylmuramyl-tetrapeptide L,D-carboxypeptidase
   N-Acetyl-D-glucosamine(anhydrous)N-Acetylmuramyl-tetrapeptide + H2O -> D-Alanine + N-Acetyl-D-glucosamine(anhydrous)N-Acetylmuramyl-tripeptide  (cytosol)
   Genes: ldcA

28. N-Acetyl-D-glucosamine(anhydrous)N-Acetylmuramyl-tetrapeptide beta -1,4-N-acetylglucosaminidase
   N-Acetyl-D-glucosamine(anhydrous)N-Acetylmuramyl-tetrapeptide + H2O -> N-Acetyl-D-glucosamine + 1,6-anhydrous-N-Acetylmuramyl-tetrapeptide  (cytosol)
   Genes: nagZ

29. Anhydrous-N-Acetylmuramyl-tetrapeptide amidase
   1,6-anhydrous-N-Acetylmuramyl-tetrapeptide + H2O -> L-alanine-D-glutamate-meso-2,6-diaminoheptanedioate-D-alanine + 1,6-anhydrous-N-Acetylmuramate  (cytosol)
   Genes: ampD

30. Anhydrous-N-Acetylmuramyl-tetrapeptide L,D-carboxypeptidase
   1,6-anhydrous-N-Acetylmuramyl-tetrapeptide + H2O -> D-Alanine + 1,6-anhydrous-N-Acetylmuramyl-tripeptide  (cytosol)
   Genes: ldcA

31. Murein D,D-endopeptidase (murein5px4p) (periplasm)
   H2O + Two disacharide linked murein units, pentapeptide crosslinked tetrapeptide (A2pm->D-ala) (middle of chain) -> Two linked disacharide pentapeptide and tetrapeptide murein units (uncrosslinked, middle of chain)  (periplasm)
   Genes: dacB or mepA or pbpG

32. Murein D,D-endopeptidase (murein4px4px4p) (periplasm)
   H2O + Three disacharide linked murein units (tetrapeptide crosslinked tetrapeptide (A2pm->D-ala) & tetrapeptide corsslinked tetrapeptide (A2pm->D-ala)) (middle of chain) -> Three disacharide linked murein units (tetrapeptide crosslinked tetrapeptide (A2pm->D-ala), one uncrosslinked tetrapaptide) (middle of chain)  (periplasm)
   Genes: dacB or mepA or pbpG

33. Murein lytic transglycosylase (murein4px4p4p) (periplasm)
   Three disacharide linked murein units (tetrapeptide crosslinked tetrapeptide (A2pm->D-ala), one uncrosslinked tetrapaptide) (middle of chain) -> N-Acetyl-D-glucosamine(anhydrous)N-Acetylmuramyl-tetrapeptide + Two disacharide linked murein units, tetrapeptide corsslinked tetrapeptide (A2pm->D-ala) (middle of chain)  (periplasm)
   Genes: mltB or emtA or mltC or mltF or slt or mltA

34. Murein D,D-endopeptidase (murein4px4p) (periplasm)
   H2O + Two disacharide linked murein units, tetrapeptide corsslinked tetrapeptide (A2pm->D-ala) (middle of chain) -> Two linked disacharide tetrapeptide murein units (uncrosslinked, middle of chain)  (periplasm)
   Genes: dacB or mepA or pbpG

35. Murein lytic transglycosylase (murein4p4p) (periplasm)
   Two linked disacharide tetrapeptide murein units (uncrosslinked, middle of chain) -> 2 N-Acetyl-D-glucosamine(anhydrous)N-Acetylmuramyl-tetrapeptide  (periplasm)
   Genes: mltF or mltC or slt or mltA or mltB or emtA

36. Murein L,D-endopeptidase (murein3px3p) (periplasm)
   H2O + Two disacharide linked murein units, tripeptide crosslinked tripeptide (A2pm->A2pm) (middle of chain) -> Two linked disacharide tripeptide murein units (uncrosslinked, middle of chain)  (periplasm)

37. Murein lytic transglycosylase (murein3p3p) (periplasm)
   Two linked disacharide tripeptide murein units (uncrosslinked, middle of chain) -> 2 N-Acetyl-D-glucosamine(anhydrous)N-Acetylmuramyl-tripeptide  (periplasm)
   Genes: emtA or mltC or mltF or slt or mltA or mltB

38. Murein L,D-endopeptidase (murein5px3p) (periplasm)
   H2O + Two disacharide linked murein units, pentapeptide corsslinked tripeptide (A2pm->A2pm) (middle of chain) -> Two linked disacharide pentapeptide and tripeptide murein units (uncrosslinked, middle of chain)  (periplasm)

Subsystem: Murein Recycling